Organism: Homo sapiens
Source: PhosphoSitePlus regulatory sites

Modified sites with a known effect (1):
- S357 phosphorylation: KIKPHLMsQELPEDW | function: molecular association, regulation; protein conformation; enzymatic activity, altered | process: apoptosis, inhibited | protein binding: IRE1 (induced) | PMID 32149426

Protein: P4HB (prolyl 4-hydroxylase subunit beta)
Protein type: EC 5.3.4.1; Endoplasmic reticulum; Isomerase; Nuclear receptor co-regulator; Oxidoreductase
UniProt: P07237
